A compound

## Properties
  Formula: C43H74N7O17P3S
  Exact mass: 1085.4075
  Mol weight: 1086.07

## Reactions
  this compound + H2O <=> CoA + (13Z,16Z)-Docosadienoic acid (R08273, EC 3.1.2.-)

## Pathways
  Biosynthesis of unsaturated fatty acids (map01040)
  Fatty acid metabolism (map01212)

## Classification
  Lipids > FA  Fatty acyls > FA07 Fatty esters > FA0705 Fatty acyl CoAs

This compound is (13Z,16Z)-Docosadienoyl-CoA.
KEGG compound C16645
Also called: (13Z,16Z)-Docosadi-13,16-enoyl-CoA; 13Z,16Z-Docosadienoyl-CoA

## Cross-references
  PubChem: 51090970
  ChEBI: 80632
  J-GLOBAL: J2.804.193D
